succinate + A = fumarate + AH2
Rhea reaction RHEA:16357

Left side:
- succinate [succinate(2−)]: CHEBI:30031; formula C4H4O4, charge -2; SMILES O=C([O-])CCC(=O)[O-]
- A [hydrogen acceptor]: CHEBI:13193; formula R, charge 0; SMILES *
Right side:
- fumarate [fumarate(2−)]: CHEBI:29806; formula C4H2O4, charge -2; SMILES O=C([O-])/C=C/C(=O)[O-]
- AH2 [hydrogen donor]: CHEBI:17499; formula H2R, charge 0; SMILES [H]*[H]
Reaction SMILES (left to right): O=C([O-])CCC(=O)[O-].*>>O=C([O-])/C=C/C(=O)[O-].[H]*[H]
Status: approved, chemically balanced.
Gene Ontology function: GO:0000104 succinate dehydrogenase activity
Cross-references: KEGG R00412
Comment: Parent reaction
General form of 4 reaction(s):
- succinate + NAD(+) = fumarate + NADH + H(+) (RHEA:18281)
- FAD + succinate + H(+) = fumarate + FADH2 (RHEA:30343)
- a quinone + succinate = fumarate + a quinol (RHEA:40523)
- 8-methylmenaquinone-6 + succinate = 8-methylmenaquinol-6 + fumarate (RHEA:51848)
